Pathway figure: Graph indicates the mechanisms of how TRPM2 promote pancreatic cancer proliferation and tumorigenesis
Paper: TRPM2 promotes pancreatic cancer by PKC/MAPK pathway. Rui Lin, et al. Cell Death Dis. 2021 Jun;12(6):585. PMC8184946, F8
Text mining of the figure suggests these Homo sapiens genes: TRPM2, ELK1, CCND1, MEF2C

Caption: The increased level of calcium in pancreatic cancer cell could directly activate PKCα, which in turn cause MAPK pathway activation. On the other hand, the increased calcium level could activate MAPK pathway by indirectly activate PKCε and PKCδ.
